Anaplerotic Reactions in Escherichia coli HS
Subsystem of iEcHS_1320, a genome-scale metabolic model of Escherichia coli HS. It holds 8 reactions and 10 genes.

1. Isocitrate lyase (ICL), EC 4.1.3.1
   Isocitrate => Glyoxylate + Succinate  (cytosol)
   Genes: aceA

2. Malate synthase (MALS), EC 2.3.3.9
   Acetyl-CoA + Glyoxylate + H2O => CoA + H+ + L-Malate  (cytosol)
   Genes: aceB or glcB

3. Malic enzyme (NAD) (ME1), EC 1.1.1.38, 1.1.1.39
   L-Malate + NAD+ => CO2 + NADH + Pyruvate  (cytosol)
   Genes: sfcA

4. Malic enzyme (NADP) (ME2), EC 1.1.1.40
   L-Malate + NADP+ => CO2 + NADPH + Pyruvate  (cytosol)
   Genes: maeB

5. Inorganic diphosphatase (PPA), EC 3.6.1.1
   H2O + Diphosphate => H+ + 2 Phosphate  (cytosol)
   Genes: surE or ppa or ppx

6. Inorganic triphosphatase (PPA2), EC 3.6.1.25
   H2O + Inorganic triphosphate => H+ + Phosphate + Diphosphate  (cytosol)
   Genes: ppx or surE

7. Phosphoenolpyruvate carboxylase (PPC), EC 4.1.1.31
   CO2 + H2O + Phosphoenolpyruvate => H+ + Oxaloacetate + Phosphate  (cytosol)
   Genes: ppc

8. Phosphoenolpyruvate carboxykinase (PPCK), EC 4.1.1.49
   ATP + Oxaloacetate => ADP + CO2 + Phosphoenolpyruvate  (cytosol)
   Genes: pckA

Genes: aceA, aceB, glcB, sfcA, maeB, surE, ppa, ppx, ppc, pckA